Organism: Homo sapiens
Category: Metabolite Pathway / Disease

## Summary
Glycogen storage disease type VI, also called GSDVI or Hers disease, is a rare inborn error of metabolism (IEM) and autosomal recessive disorder caused by a defective liver glycogen phosphorylase. Liver glycogen phosphorylase catalyzes the conversion of glycogen into amylose which is substrate of 1,4-alpha-glucan-branching enzyme and glycogen debranching enzyme. The disorder may show as enlarged liver in infancy to early childhood. Treatment may not required for some individuals. Glycogen storage disease type VI has been reported in approximately 11 people at least.

## Reactions and transport
1. Transport: D-Maltose [Extracellular Space] => D-Maltose [Cytosol]
2. D-Maltose => 2 α-D-Glucose; catalysed by Glycogen debranching enzyme (AGL); in Cytosol
3. Transport: α-D-Glucose [Extracellular Space] => α-D-Glucose [Cytosol]
4. 4 α-D-Glucose => Glycogen; catalysed by Maltase-glucoamylase, intestinal (MGAM); in Extracellular Space
5. Transport: Glycogen [Extracellular Space] => Glycogen [Cytosol]
6. Phosphate + Glycogen => Amylose + Glucose 1-phosphate; catalysed by Glycogen phosphorylase, liver form (PYGL); EC 2.4.1.1; in Cytosol
7. Glucose 1-phosphate + Glyceric acid 1,3-biphosphate => α-D-Glucose 1,6-bisphosphate + 3-Phosphoglyceric acid; catalysed by Glucose 1,6-bisphosphate synthase (PGM2L1); EC 2.7.1.106; in Cytosol
8. Amylose => Glycogen; catalysed by 1,4-alpha-glucan-branching enzyme (GBE1); EC 2.4.1.18; in Cytosol
9. Glycogen => Dextrin; catalysed by Alpha-amylase 1 (AMY1A); EC 3.2.1.1; in Extracellular Space
10. Dextrin => 3 α-D-Glucose; catalysed by Maltase-glucoamylase, intestinal (MGAM); in Extracellular Space
11. Adenosine triphosphate + α-D-Glucose => Glucose 6-phosphate + Adenosine diphosphate; catalysed by Glucokinase (GCK); EC 2.7.1.2; in Cytosol
12. 4 Amylose => Glycogen + 2 α-D-Glucose; catalysed by Glycogen debranching enzyme (AGL); in Cytosol
13. Glucose 1-phosphate + Uridine triphosphate => Pyrophosphate + Uridine diphosphate glucose; catalysed by UTP--glucose-1-phosphate uridylyltransferase (UGP2); EC 2.7.7.9; in Cytosol
14. Uridine diphosphate glucose => Glucose 1-phosphate; catalysed by Phosphoglucomutase-1 (PGM1); EC 5.4.2.2; in Cell Membrane
15. Glucose 1-phosphate <=> Glucose 6-phosphate; catalysed by Phosphoglucomutase-1 (PGM1); EC 5.4.2.2; in Cytosol
16. Uridine diphosphate glucose => Amylose + Uridine 5'-diphosphate; catalysed by Glycogen [starch] synthase, liver (GYS2); EC 2.4.1.11; in Cytosol
17. 2 NAD + Uridine diphosphate glucose + Water => 2 NADH + Uridine diphosphate glucuronic acid; catalysed by UDP-glucose 6-dehydrogenase (UGDH); EC 1.1.1.22; in Cytosol
18. Uridine diphosphate glucuronic acid => Isovalerylglucuronide + Uridine 5'-diphosphate; catalysed by UDP-glucuronosyltransferase 2B11 (UGT2B11); EC 2.4.1.17; in Endoplasmic Reticulum
19. Water + Isovalerylglucuronide => D-Glucuronic acid + Alcohol; catalysed by Beta-glucuronidase (GUSB); EC 3.2.1.31; in Lysosome
20. D-Maltose => 2 α-D-Glucose; catalysed by Maltase-glucoamylase, intestinal (MGAM); in Cytosol
21. Sucrose + Water => D-Fructose + α-D-Glucose; catalysed by Sucrase-isomaltase, intestinal (SI); in Cytosol
22. Transport: D-Fructose [Extracellular Space] => D-Fructose [Cytosol]
23. D-Fructose + Adenosine triphosphate => Adenosine diphosphate + β-D-Fructose 6-phosphate; catalysed by Hexokinase-2 (HK2); EC 2.7.1.1; in Cytosol
24. β-D-Fructose 6-phosphate <=> Glucose 6-phosphate; catalysed by Glucose-6-phosphate isomerase (GPI); EC 5.3.1.9; in Cytosol

## Linked pathways
Glycolysis (SMP0000040) via Glucose 6-phosphate; Gluconeogenesis (SMP0000128) via Glucose 6-phosphate

## Proteins
Glucose 1,6-bisphosphate synthase (PGM2L1, Q6PCE3); Sucrase-isomaltase, intestinal (SI, P14410); UDP-glucuronosyltransferase 2B11 (UGT2B11, O75310); Glycogen debranching enzyme (AGL, P35573); Glycogen phosphorylase, liver form (PYGL, P06737); Beta-glucuronidase (GUSB, P08236); Hexokinase-2 (HK2, P52789); Glucokinase (GCK, P35557); Glucose-6-phosphate isomerase (GPI, P06744); Alpha-amylase 1 (AMY1A, P04745); UDP-glucose 6-dehydrogenase (UGDH, O60701); 1,4-alpha-glucan-branching enzyme (GBE1, Q04446); UTP--glucose-1-phosphate uridylyltransferase (UGP2, Q16851); Maltase-glucoamylase, intestinal (MGAM, O43451); Glycogen [starch] synthase, liver (GYS2, P54840); Phosphoglucomutase-1 (PGM1, P36871)

## Metabolites
3-Phosphoglyceric acid; Adenosine diphosphate; Adenosine triphosphate; Alcohol; Amylose; D-Fructose; D-Glucuronic acid; D-Maltose; Dextrin; Glucose 1-phosphate; Glucose 6-phosphate; Glyceric acid 1,3-biphosphate; Glycogen; Isovalerylglucuronide; NAD; NADH; Phosphate; Pyrophosphate; Sucrose; Uridine 5'-diphosphate; Uridine diphosphate glucose; Uridine diphosphate glucuronic acid; Uridine triphosphate; Water; α-D-Glucose; α-D-Glucose 1,6-bisphosphate; β-D-Fructose 6-phosphate

## References
PMID 20301760, PMID 22248338, PMID 23185017, PMID 8250948, PMID 8786021, PMID 2387591, PMID 10727272, PMID 14702039, PMID 1354840, PMID 1871135, PMID 1511800, PMID 16329100, PMID 1353958

Pathway: Glycogenosis, Type VI. Hers Disease (SMP0000555, PW000531)